MNXR205411: reaction in the MetaNetX namespace

Reaction: (S)-carnitine (MNXM1105736) [side 1] + (8Z,11Z)-Icosa-8,11-dienoylcarnitine (MNXM1505055) [side 2] = (S)-carnitine (MNXM1105736) [side 2] + (8Z,11Z)-Icosa-8,11-dienoylcarnitine (MNXM1505055) [side 1]
Mass and charge balanced. Transport between compartments.
Compounds:
- (S)-carnitine (MNXM1105736; chebi:11060), C7H15NO3, charge 0, SMILES C[N+](C)(C)C[C@@H](O)CC(=O)[O-]
- (8Z,11Z)-Icosa-8,11-dienoylcarnitine (MNXM1505055; hmdb:HMDB0241575), C27H49NO4, charge 0, SMILES CCCCCCCCC=CCC=CCCCCCCC(=O)OC(CC(=O)[O-])C[N+](C)(C)C

The same reaction in each source database:
- VMH HMR_2691: L-Carnitine [mitochondrion] + 8Z,11Z-Eicosadienoylcarnitine [cytosol] => L-Carnitine [cytosol] + 8Z,11Z-Eicosadienoylcarnitine [mitochondrion]
- VMH HMR_2845: L-Carnitine [endoplasmic reticulum] + 8Z,11Z-Eicosadienoylcarnitine [cytosol] => L-Carnitine [cytosol] + 8Z,11Z-Eicosadienoylcarnitine [endoplasmic reticulum]
